A lipid-related gene of Arabidopsis thaliana (LIPID MAPS Proteome Database).

GO component: anchored component of membrane (TAS); anchored component of plasma membrane (IDA)
Domains: Bifunctional inhibitor/plant lipid transfer protein/seed storage helical domain

The entry described above is LTPG12, bifunctional inhibitor/lipid-transfer protein/seed storage 2S albumin superfamily protein (Arabidopsis thaliana).